Relations of Homo sapiens EVPL in Comparative Toxicogenomics Database, through Pathway Commons
Gene-to-gene relations here were derived automatically, often by joining two papers through a shared chemical. They need not mean that one gene acts on the other.

EVPL has its state changed by AQP7 [PMID 11972053, 32406909]; AQP9 [PMID 11972053, 19341753, 32406909]; AS3MT [PMID 28537708, 32406909]; CTSL [PMID 23968587, 32406909]; CXCL8 [PMID 25435355, 28238931]; GSTO1 [PMID 16930657, 32406909]; HSPA1A [PMID 25435355, 31730894]; PNP [PMID 12928150, 19248796, 32406909]; SLCO1B1 [PMID 16479312, 32406909].
EVPL is affected by 1-chloro-2,4-dinitrobenzene; 2,3,7,8-tetrachlorodibenzodioxine [PMID 20106945, 21632981]; N(alpha)-methyl-L-tryptophan [PMID 31054353]; Resveratrol [PMID 23557933]; S-(1,2-dichlorovinyl)-L-cysteine [PMID 35811015]; acrolein [PMID 32699268]; alpha-pinene [PMID 32699268]; aristolochic acid A [PMID 33212167]; arsenite(3-) [PMID 32406909]; benzo[a]pyrene [PMID 25435355, 27901495]; bisphenol A [PMID 18007998, 25181051, 31601247, 34947998]; bisphenol F [PMID 31601247]; calcitriol [PMID 26485663]; dicrotophos [PMID 28302478]; fulvestrant [PMID 31601247]; lead(0) [PMID 19921347]; lipopolysaccharide [PMID 35811015]; ozone [PMID 32699268]; sodium arsenite [PMID 34032870]; valproic acid [PMID 29154799]; volatile organic compound [PMID 32699268].
EVPL is in a complex with G3BP1.